Organism: Xanthomonas oryzae pv. oryzae (strain KACC10331 / KXO85)

Sub-pathway: 5-amino-1-(5-phospho-D-ribosyl)imidazole-4-carboxamide from 5-amino-1-(5-phospho-D-ribosyl)imidazole-4-carboxylate
Step 1 of 2: Phosphoribosylaminoimidazole-succinocarboxamide synthase, gene purC (XOO4054), UniProt Q5GVG5, EC 6.3.2.6
  5-amino-1-(5-phospho-D-ribosyl)imidazole-4-carboxylate + L-aspartate + ATP = (2S)-2-[5-amino-1-(5-phospho-beta-D-ribosyl)imidazole-4-carboxamido]succinate + ADP + phosphate + 2 H(+) [RHEA:22628]
  Evidence for the pathway: by sequence model

Sub-pathway: 5-formamido-1-(5-phospho-D-ribosyl)imidazole-4-carboxamide from 5-amino-1-(5-phospho-D-ribosyl)imidazole-4-carboxamide (10-formyl THF route)
Step 1 of 1: Bifunctional purine biosynthesis protein PurH, gene purH (XOO0539), UniProt Q5H5H7, EC 2.1.2.3, 3.5.4.10
  (6R)-10-formyltetrahydrofolate + 5-amino-1-(5-phospho-beta-D-ribosyl)imidazole-4-carboxamide = 5-formamido-1-(5-phospho-D-ribosyl)imidazole-4-carboxamide + (6S)-5,6,7,8-tetrahydrofolate [RHEA:22192]
  IMP + H2O = 5-formamido-1-(5-phospho-D-ribosyl)imidazole-4-carboxamide [RHEA:18445]
  Evidence for the pathway: by sequence model

Sub-pathway: IMP from 5-formamido-1-(5-phospho-D-ribosyl)imidazole-4-carboxamide
Step 1 of 1: Bifunctional purine biosynthesis protein PurH, gene purH (XOO0539), UniProt Q5H5H7, EC 2.1.2.3, 3.5.4.10
  (6R)-10-formyltetrahydrofolate + 5-amino-1-(5-phospho-beta-D-ribosyl)imidazole-4-carboxamide = 5-formamido-1-(5-phospho-D-ribosyl)imidazole-4-carboxamide + (6S)-5,6,7,8-tetrahydrofolate [RHEA:22192]
  IMP + H2O = 5-formamido-1-(5-phospho-D-ribosyl)imidazole-4-carboxamide [RHEA:18445]
  Evidence for the pathway: by sequence model

Sub-pathway: N(2)-formyl-N(1)-(5-phospho-D-ribosyl)glycinamide from N(1)-(5-phospho-D-ribosyl)glycinamide (formate route)
Step 1 of 1: Formate-dependent phosphoribosylglycinamide formyltransferase, gene purT (XOO3519), UniProt Q5GWZ8, EC 6.3.1.21
  N(1)-(5-phospho-beta-D-ribosyl)glycinamide + formate + ATP => N(2)-formyl-N(1)-(5-phospho-beta-D-ribosyl)glycinamide + ADP + phosphate + H(+) [RHEA:24829]
  Function: Involved in the de novo purine biosynthesis. Catalyzes the transfer of formate to 5-phospho-ribosyl-glycinamide (GAR), producing 5-phospho-ribosyl-N-formylglycinamide (FGAR). Formate is provided by PurU via hydrolysis of 10-formyl-tetrahydrofolate.
  Evidence for the pathway: by sequence model

Sub-pathway: 5-amino-1-(5-phospho-D-ribosyl)imidazole from N(2)-formyl-N(1)-(5-phospho-D-ribosyl)glycinamide
Step 2 of 2: Phosphoribosylformylglycinamidine cyclo-ligase, gene purM (XOO1297), UniProt Q5H3C0, EC 6.3.3.1
  2-formamido-N(1)-(5-O-phospho-beta-D-ribosyl)acetamidine + ATP = 5-amino-1-(5-phospho-beta-D-ribosyl)imidazole + ADP + phosphate + H(+) [RHEA:23032]
  Location: Cytoplasm
  Evidence for the pathway: by sequence model

Pathway: IMP biosynthesis via de novo pathway (purine metabolism) in Xanthomonas oryzae pv. oryzae (strain KACC10331 / KXO85).
